Reaction: NADPH + O2 + Fimasartan <-> H2O + NADP+ + 1-Hydroxybutyl fimasartan (SABIO-RK)

Homo sapiens: unspecific monooxygenase (EC 1.14.14.1), CYP2C9 (P11712). Source: Role of cytochrome P450 enzymes in fimasartan metabolism in vitro (PMID 29596975).
  - NADPH + O2 + Fimasartan => H2O + 1-Hydroxybutyl fimasartan + NADP+; rate law Michaelis-Menten; recombinant; pH 7.4, 37 °C; kcat 0.09833 s^-1, concentration(unknown compound) 5e-08 M, kcat/Km(Fimasartan) 126.7 M^-1 s^-1, Km(Fimasartan) 0.000771 M, concentration(Fimasartan) 0 to 0.000729 M